Relations of Homo sapiens MAML1 in Comparative Toxicogenomics Database, through Pathway Commons
This database curates links between chemicals and genes. Its gene-to-gene pairs are inferred by rule, often only because both genes are linked to the same chemical, so the cited papers may not show a direct effect.

MAML1 has its expression controlled by PPARA [PMID 19710929].
MAML1 is affected by Arsenic Trioxide [PMID 20458559]; FR900359 [PMID 37730182]; Glyphosate [PMID 31295307]; aflatoxin B1 [PMID 27153756]; arsenite(3-) [PMID 24473123]; butanal [PMID 26079696]; cadmium atom [PMID 35301059]; caffeine [PMID 35688186]; carcinogenic agent [PMID 22269147]; crocidolite asbestos [PMID 17331233]; cyclosporin A [PMID 25562108, 27989131]; dicrotophos [PMID 28302478]; enzalutamide [PMID 30940724]; lead(0) [PMID 28903495]; pentanal [PMID 26079696]; pirinixic acid [PMID 19710929]; sunitinib [PMID 31533062]; valproic acid [PMID 25979313].